Pathway: L-lysine biosynthesis via AAA pathway
Organism: Thermomicrobium roseum (strain ATCC 27502 / DSM 5159 / P-2)

Class: Amino-acid biosynthesis

Sub-pathway: L-lysine from L-alpha-aminoadipate (Thermus route)
Step 3 of 5: Putative [LysW]-L-2-aminoadipate 6-phosphate reductase, gene lysY (trd_1518), UniProt B9KZP8, EC 1.2.1.103
  [amino-group carrier protein]-C-terminal-N-(1-carboxy-5-oxopentan-1-yl)-L-glutamine + phosphate + NADP(+) = [amino-group carrier protein]-C-terminal-N-(1-carboxy-5-phosphooxy-5-oxopentan-1-yl)-L-glutamine + NADPH + H(+) [RHEA:41948]
  Location: Cytoplasm
  Function: Catalyzes the NADPH-dependent reduction of [LysW]-aminoadipate 6-phosphate to yield [LysW]-aminoadipate 6-semialdehyde.
  Evidence for the pathway: by sequence model
